Drug group: Alkylating agent
KEGG drug group DG01677

Class
  Antineoplastic

Members
  Nitrogen mustard analog
  DG01720  Isophosphoramide mustard analog
  DG00675  Cyclophosphamide
  D07760  Cyclophosphamide (INN)
  D00287  Cyclophosphamide (USP); Cyclophosphamide hydrate (JP19)  <JP/US>
  D00343  Ifosfamide (JAN/USP/INN)  <JP/US>
  D07252  Trofosfamide (INN)
  DG01514  Palifosfamide
  D09364  Palifosfamide (USAN/INN)
  D10373  Palifosfamide tromethamine (USAN)
  D03351  Canfosfamide hydrochloride (USAN)
  D05441  Perfosfamide (USAN/INN)
  D00266  Chlorambucil (JAN/USP/INN)  <US>
  DG00676  Melphalan
  D00369  Melphalan (JP19/USP/INN)  <JP>
  D08173  Melphalan hydrochloride  <US>
  DG00677  Chlormethine
  D07671  Chlormethine (INN)
  D04872  Mechlorethamine hydrochloride (USP)  <US>
  D05602  Prednimustine (USAN/INN)
  DG00678  Bendamustine
  D07501  Bendamustine (INN)
  D07085  Bendamustine hydrochloride (JAN/USAN)  <JP/US>
  D11661  Bendamustine hydrochloride hydrate (JAN)  <JP>
  D06265  Uracil mustard (USAN); Uramustine (INN)
  DG00724  Estramustine
  D04066  Estramustine (USAN/INN)
  D02398  Estramustine phosphate sodium (USAN)
  D06397  Estramustine phosphate sodium hydrate (JAN)  <JP>
  D01493  Nitrogen mustard N-oxide hydrochloride (JAN)
  D05910  Spiromustine (USAN/INN)
  Methanesulfonate derivative
  D00248  Busulfan (JP19/USP/INN)  <JP/US>
  D07253  Treosulfan (JAN/USAN/INN)  <US>
  D07071  Mannosulfan (INN)
  D01497  Improsulfan tosilate (JAN)
  D05487  Piposulfan (USAN/INN)
  Ethylene imine
  DG01722  Thiotepa type ethylene imine
  D00583  Thiotepa (JAN/USP/INN)  <JP/US>
  D03036  Azetepa (USAN/INN)
  D03090  Benzodepa (USAN/INN)
  D05018  Meturedepa (USAN/INN)
  D06266  Uredepa (USAN/INN)
  D07254  Triaziquone (INN)
  D01270  Carboquone (JAN/INN)
  D02965  Apaziquone (USAN/INN)
  D03774  Diaziquone (USAN/INN)
  Nitrosourea
  D00254  Carmustine (JAN/USP/INN)  <JP/US>
  D00363  Lomustine (JAN/USP/INN)  <US>
  D05822  Semustine (USAN/INN)
  D05932  Streptozocin (JAN/USAN/INN)  <JP>
  D07255  Fotemustine (INN/BAN)
  DG00679  Nimustine
  D08276  Nimustine (INN)
  D01059  Nimustine hydrochloride (JAN)  <JP>
  D01760  Ranimustine (JAN/INN)  <JP>
  D05417  Pentamustine (USAN); Neptamustine (INN)
  Epoxide
  D07256  Etoglucid (INN)
  D02999  Asperlin (USAN)
  D04027  Epipropidine (USAN/INN)
  D06080  Teroxirone (USAN)
  D06625  Omtriptolide sodium (USAN)
  D10623  Dianhydrogalactitol (USAN/INN)
  D02020  Mitobronitol (JAN/INN)
  D00467  Pipobroman (JAN/USAN/INN)
  D06067  Temozolomide (JP19/USAN/INN)  <JP/US>
  Dacarbazine
  D00288  Dacarbazine (JAN/USP/INN)  <JP/US>
  D07772  Dacarbazine citrate
  D08939  Laromustine (USAN)
